Model for endocytic transport of ERA and B1-integrin regulated by FN in breast cancer cells
Fibronectin rescues estrogen receptor α from lysosomal degradation in breast cancer cells. Rocío G. Sampayo, et al. J Cell Biol. 2018 Aug 6;217(8):2777-2798. PMC6080927, F9

Model for endocytic transport of ERα and β1-integrin regulated by FN in breast cancer cells. Estrogens induce rapid endocytosis of membrane ERα–β1-integrin complexes, generating EEA1+ vesicles. In the absence of FN, vesicles containing β1-integrin and ERα could either fuse to the nuclear membrane where ERα exerts its action or follow the lysosomal pathway, where ERα colocalizes with Rab7. After 60 min, ERα and β1-integrin are degraded in lysosomes and the signal ends. In the presence of FN, ERα and β1-integrin are localized in Rab11+ vesicles, suggesting that they might be recycled and therefore avoid the lysosomal pathway. ERα and β1-integrin levels are maintained over time and the cycle continues, keeping ERα transcriptionally active.
